GTPase IMAP family member 6 (gene GIMAP6, UniProt Q6P9H5, HMDBP08427); also called IAN-2, IAN-6, Immunity-associated nucleotide 2 protein, Immunity-associated nucleotide 6 protein, hIAN2, hIAN6

Organism: Homo sapiens
General function: Involved in GTP binding
Domains: AIG1 (PF04548)

Associated metabolites
Guanosine triphosphate; N1-Acetylspermine

Gene Ontology
Function: nucleotide binding; gtp binding; guanyl ribonucleotide binding; guanyl nucleotide binding; purine nucleotide binding; binding

References
PMID 14702039, PMID 15489334, PMID 17974005, PMID 11964296, PMID 15474311, PMID 12097339